MNXR101843: Beta-N-acetylhexosaminidase A, lysosomal

Reaction: N-acetyl-D-glucosamine + sulfate + Keratan sulfate I, degradation product 32 = Keratan sulfate I, degradation product 30 + 2 H2O
Not balanced or not checked.

The same reaction in each source database:
- BiGG NACHEXA17ly (Beta-N-acetylhexosaminidase A, lysosomal): N-Acetyl-D-glucosamine + H+ + Keratan sulfate I, degradation product 32 + Sulfate = 2 H2O H2O + Keratan sulfate I, degradation product 30
